Organism: Homo sapiens
Source: UniProt keyword, keyword

Members (9):
1. DDB2, ERCC2, ERCC3, ERCC4, ERCC5, ERCC6, POLH, XPA, XPC

Category: Xeroderma pigmentosum